1-16:0-lysoPE (cpd25195) in ModelSEED biochemistry

formula C21H44NO7P, charge 0, mass 453.0; SMILES CCCCCCCCCCCCCCCC(=O)OC[C@@H](O)COP(=O)([O-])OCC[NH3+]; InChIKey YVYMBNSKXOXSKW-HXUWFJFHSA-N

Synonyms: 1-16:0-2-lysophosphatidylethanolamine; 1-16:0-lysophosphatidylethanolamine; 1-Acyl-sn-glycero-3-phosphoethanolamine (n-C16:0); 1-acyl-sn-glycero-3-phosphoethanolamine (n-C16:0); 1-hexadecanoyl-sn-glycero-3-phosphoethanolamine; 1-palmitoyl-sn-glycero-3-phosphoethanolamine; 1-palmitoyl-GPE; 1-palmitoyl-GPE (16:0)

MetaCyc CPD-8353; ChEBI 73004

Formed in:
- H2O [inside] + ATP [inside] + 1-16:0-lysoPE [inside] => ADP [inside] + Phosphate [inside] + H+ [inside] + 1-16:0-lysoPE [outside] (rxn18286, EC 3.6.3.1)
- 1-Hexadecanoyl-2-(9Z-octadecenoyl)-sn-glycero-3-phosphoethanolamine + N-(acetyl)-sphing-4-enine <=> 1-16:0-lysoPE + 1-(9Z-octadecenoyl)-N-(acetyl)-sphing-4-enine (rxn50886)
- 1-16:0-2-18:2-phosphatidylethanolamine + N-(acetyl)-sphing-4-enine <=> 1-16:0-lysoPE + 1-(9Z,12Z-octadecadienoyl)-N-acetylsphing-4-enine (rxn50889)
- N-(acetyl)-sphing-4-enine + 1-hexadecanoyl-2-(5Z,8Z,11Z,14Z-eicosatetraenoyl)-sn-glycero-3-phosphoethanolamine <=> 1-16:0-lysoPE + 1-(5Z,8Z,11Z,14Z)-eicosatetraenoyl-N-(acetyl)-sphing-4-enine (rxn50890)
- H2O + 1-hexadecanoyl-2-(5Z,8Z,11Z,14Z-eicosatetraenoyl)-sn-glycero-3-phosphoethanolamine => H+ + Arachidonate + 1-16:0-lysoPE (rxn51173)
- H2O + 1-16:0-2-18:2-phosphatidylethanolamine => H+ + Linoleate + 1-16:0-lysoPE (rxn51254)
- H2O + 1-Hexadecanoyl-2-(9Z-octadecenoyl)-sn-glycero-3-phosphoethanolamine => H+ + Oleate + 1-16:0-lysoPE (rxn51276)
- 1-Palmitoylglycerophosphocholine + 1-16:0-2-18:2-phosphatidylethanolamine <=> 1-16:0-2-18:2-phosphatidylcholine + 1-16:0-lysoPE (rxn51802)
- H2O + 1,2-dipalmitoyl-phosphatidyl-ethanolamine => H+ + Palmitate + 1-16:0-lysoPE (rxn55195)
- 1-16:0-2-18:2-phosphatidylethanolamine + a tri-(9Z,12Z-octadecadienoyl)-monolysocardiolipin <=> 1-16:0-lysoPE + 1',3'-bis-[1,2-di-(9Z,12Z-octadecadienoyl)-sn-glycero-3-phospho]-glycerol (rxn55774)
Consumed in:
- Palmitoyl-CoA + 1-16:0-lysoPE <=> CoA + 1,2-dipalmitoyl-phosphatidyl-ethanolamine (rxn50455)
- strcoa + 1-16:0-lysoPE <=> CoA + 1-hexadecanoyl-2-octadecanoyl-sn-glycero-3-phosphoethanolamine (rxn50456)
- Oleoyl-CoA + 1-16:0-lysoPE <=> CoA + 1-Hexadecanoyl-2-(9Z-octadecenoyl)-sn-glycero-3-phosphoethanolamine (rxn50457)
- Linoleoyl-CoA + 1-16:0-lysoPE <=> CoA + 1-16:0-2-18:2-phosphatidylethanolamine (rxn50458)
- Arachidonyl-CoA + 1-16:0-lysoPE <=> CoA + 1-hexadecanoyl-2-(5Z,8Z,11Z,14Z-eicosatetraenoyl)-sn-glycero-3-phosphoethanolamine (rxn50459)
- 16:1-delta9-CoA + 1-16:0-lysoPE <=> CoA + phosphatidylethanolamine (1-palmitoyl, 2-palmitoleoyl) (rxn50650)
- H2O + 1-16:0-lysoPE => H+ + Palmitate + Glycerophosphoethanolamine (rxn51272)
- 1-Palmitoylglycerophosphocholine + 1-16:0-lysoPE <=> Glycerophosphocholine + 1,2-dipalmitoyl-phosphatidyl-ethanolamine (rxn51273)
- H2O + 1-16:0-lysoPE => H+ + Aminoethanol + 1-Palmitoylglycerol 3-phosphate (rxn53438)
- 1-16:0-lysoPE + 1-O-hexadecyl-sn-glycero-3-phosphocholine <=> Glycerophosphoethanolamine + 1-O-hexadecyl-2-hexadecanoyl-sn-glycero-3-phosphocholine (rxn55528)
- 1-Palmitoylglycerophosphocholine + 1-16:0-lysoPE <=> Glycerophosphoethanolamine + 1,2-dihexadecanoyl-sn-glycero-3-phosphocholine (rxn55529)
- 2 1-16:0-lysoPE <=> Glycerophosphoethanolamine + 1,2-dipalmitoyl-phosphatidyl-ethanolamine (rxn55530)